RNA(n) + (n-1) H2O = n a ribonucleoside 5'-phosphate + n H(+)
Rhea reaction RHEA:23392

Left side:
- RNA(n): POLYMER:14527; formula H2O(C5H7O6PR)n, charge (0)(-1)n; polymer of CHEBI:140395
- n-1 x H2O [water]: CHEBI:15377; formula H2O, charge 0; SMILES O
Right side:
- n x a ribonucleoside 5'-phosphate [nucleoside 5'-monophosphate(2−)]: CHEBI:58043; formula C5H8O7PR, charge -2; SMILES [1*][C@@H]1O[C@H](COP(=O)([O-])[O-])[C@@H](O)[C@H]1O
- n x H(+) [hydron]: CHEBI:15378; formula H, charge 1; SMILES [H+]
Status: approved, chemically balanced.
Cross-references: M-CSA M0178; M-CSA M0179

Literature: PMID:7608167, PMID:2434925, PMID:8417335, PMID:6244307, PMID:3545079
